Complex: IL-21 receptor-IL-21 complex
Species: Homo sapiens
Database: CORUM
Synonyms: IL2RG-IL21-IL21R complex; IL-2Rgamma/IL-21R receptor-IL-21 complex ; Interleukin-2Rgamma-interleukin-21R receptor-interleukin-15 complex
Functions: interleukin-21 receptor activity; natural killer cell proliferation; regulation of cytokine production; immune response; cytokine-mediated signaling pathway; interleukin-21-mediated signaling pathway; response to interleukin-21
Disease: IL-21 has been linked to autoimmune diseases (PMID: 30773373).
Drugs: Teceleukin and aldesleukin are recombinant interleukin-2 proteins which bind to the cytokine-specific alpha subunit of the IL2 receptor (IL2RA) inducing conformational changes so that the other subunits can bind to the receptor (PMID: 7693434; 18031103; 25736261). The binding of teceleukin and aldesleukin to IL2RB and IL2RG is only indirect. Daclizumab is a monoclonal antibody that specifically binds to the alpha chain of the IL-2 receptor (IL2RA; CD25) on activated T lymphocytes to block IL-2 signaling (PMID: 11147695). Binding of daclizumab to IL-2RB and IL-2RG is only indirect. Denileukin diftitox is a recombinant fusion protein of IL-2 combined with a diphtheria toxin fragment that targets the IL-2 receptor alpha chain (CD25; IL2RA) on malignant T cells (PMID: 21188096; 11707860; 28803489). Binding of denileukin diftitox to IL2RB and IL2RG is only indirect.
Cell line: T cell line ED40515(-), IL-2gamma-transfected
Purification: experimental interaction detection
Reference: PMID 11418623

Subunits (3):
- IL21 (interleukin 21): Interleukin-21
- IL21R (interleukin 21 receptor): Interleukin-21 receptor
- IL2RG (interleukin 2 receptor subunit gamma): Cytokine receptor common subunit gamma
